Organism: Streptococcus pneumoniae serotype 19F (strain G54)

Sub-pathway: D-glyceraldehyde 3-phosphate and glycerone phosphate from D-glucose
Step 2 of 4: Glucose-6-phosphate isomerase, gene pgi (SPG_2009), UniProt B5E379, EC 5.3.1.9
  alpha-D-glucose 6-phosphate = beta-D-fructose 6-phosphate [RHEA:11816]
  Location: Cytoplasm
  Evidence for the pathway: by sequence model
Step 3 of 4: ATP-dependent 6-phosphofructokinase, gene pfkA (SPG_0822), UniProt B5E3Z8, EC 2.7.1.11
  beta-D-fructose 6-phosphate + ATP = beta-D-fructose 1,6-bisphosphate + ADP + H(+) [RHEA:16109]
  Cofactors: Mg(2+)
  Regulation: Allosterically activated by ADP and other diphosphonucleosides, and allosterically inhibited by phosphoenolpyruvate.
  Location: Cytoplasm
  Function: Catalyzes the phosphorylation of D-fructose 6-phosphate to fructose 1,6-bisphosphate by ATP, the first committing step of glycolysis.
  Evidence for the pathway: by sequence model

Sub-pathway: D-glyceraldehyde 3-phosphate from glycerone phosphate
Step 1 of 1: Triosephosphate isomerase, gene tpiA (SPG_1500), UniProt B5E6L7, EC 5.3.1.1
  D-glyceraldehyde 3-phosphate = dihydroxyacetone phosphate [RHEA:18585]
  Location: Cytoplasm
  Function: Involved in the gluconeogenesis. Catalyzes stereospecifically the conversion of dihydroxyacetone phosphate (DHAP) to D-glyceraldehyde-3-phosphate (G3P).
  Evidence for the pathway: by sequence model

Sub-pathway: pyruvate from D-glyceraldehyde 3-phosphate
Step 2 of 5: Phosphoglycerate kinase, gene pgk (SPG_0452), UniProt B5E1U9, EC 2.7.2.3
  (2R)-3-phosphoglycerate + ATP = (2R)-3-phospho-glyceroyl phosphate + ADP [RHEA:14801]
  Location: Cytoplasm
  Evidence for the pathway: by sequence model
Step 3 of 5: 2,3-bisphosphoglycerate-dependent phosphoglycerate mutase, gene gpmA (SPG_1565), UniProt B5E706, EC 5.4.2.11
  (2R)-2-phosphoglycerate = (2R)-3-phosphoglycerate [RHEA:15901]
  Evidence for the pathway: by sequence model
Step 4 of 5: Enolase, gene eno (SPG_1047), UniProt B5E4P1, EC 4.2.1.11
  (2R)-2-phosphoglycerate = phosphoenolpyruvate + H2O [RHEA:10164]
  Cofactors: Mg(2+)
  Location: Cytoplasm. Secreted. Cell surface
  Function: Catalyzes the reversible conversion of 2-phosphoglycerate (2-PG) into phosphoenolpyruvate (PEP). It is essential for the degradation of carbohydrates via glycolysis.
  Evidence for the pathway: by sequence model

Pathway: glycolysis (carbohydrate degradation) in Streptococcus pneumoniae serotype 19F (strain G54).
